4-O-decyl-gabosine D
Homo sapiens, Comparative Toxicogenomics Database, MeSH C570540

Interactions in context:
- 4-O-decyl-gabosine D inhibits the reaction [Glutathione binds to GSTM1 protein] (PMID 22085405)
